MNXR185375: reaction in the MetaNetX namespace

Reaction: plectaniaxanthin (MNXM165076) + 2 Oxidized-ferredoxins (MNXM588581) + H2O (WATER) = 2 H(+) (MNXM1) + 1'-hydroxytorulene (MNXM5398) + 2 Reduced-ferredoxins (MNXM681091) + O2 (MNXM735438)
Mass and charge balanced.
Compounds:
- plectaniaxanthin (MNXM165076; metacycM:CPD-11448), C40H56O2, charge 0, SMILES CC1=C(/C=C/C(C)=C/C=C/C(C)=C/C=C/C=C(C)/C=C/C=C(C)/C=C/C=C(C)/C=C/C(O)C(C)(C)O)C(C)(C)CCC1
- Oxidized-ferredoxins (MNXM588581; seedM:cpd27757), Fe2S2*8, charge 6, SMILES [*][*][Fe+3]1([*][*])S[Fe+3]([*][*])([*][*])S1
- H2O (WATER; mnx:WATER), H2O, charge 0, SMILES [H]O[H]
- H(+) (MNXM1; mnx:PROTON), H, charge 1, SMILES [H+]
- 1'-hydroxytorulene (MNXM5398; chebi:80134), C40H56O, charge 0, SMILES CC1=C(/C=C/C(C)=C/C=C/C(C)=C/C=C/C=C(C)/C=C/C=C(C)/C=C/C=C(C)/C=C/CC(C)(C)O)C(C)(C)CCC1
- Reduced-ferredoxins (MNXM681091; seedM:cpd28082), Fe2S2*8, charge 5, SMILES [*][*][Fe+2]1([*][*])S[Fe+3]([*][*])([*][*])S1
- O2 (MNXM735438; chebi:15379), O2, charge 0, SMILES O=O

The same reaction in each source database:
- ModelSEED rxn43799: O2 + 2 H+ + Myxocoxanthin + 2 Reduced-ferredoxins = H2O + plectaniaxanthin + 2 Oxidized-ferredoxins
